C2 domain containing phospholipases
Organism: Homo sapiens
Source: HGNC, mainclass

Members (19):
1. PLA2G4A, PLA2G4B, PLA2G4D, PLA2G4E, PLA2G4F, PLCB1, PLCB2, PLCB3, PLCB4, PLCD1, PLCD3, PLCD4, PLCE1, PLCG1, PLCG2, PLCH1, PLCL1, PLCL2, PLCZ1